MNXR145659: Mannitol transport via PEP:Pyr PTS

Reaction: D-mannitol (MNXM1104590) [side 1] + phosphoenolpyruvate (MNXM73) [side 2] = pyruvate (MNXM23) [side 2] + D-mannitol 1-phosphate (MNXM90126) [side 2]
Mass and charge balanced. Transport between compartments.
Compounds:
- D-mannitol (MNXM1104590; chebi:16899), C6H14O6, charge 0, SMILES OC[C@@H](O)[C@@H](O)[C@H](O)[C@H](O)CO
- phosphoenolpyruvate (MNXM73; chebi:58702), C3H2O6P, charge -3, SMILES C=C(OP(=O)([O-])[O-])C(=O)[O-]
- pyruvate (MNXM23; chebi:15361), C3H3O3, charge -1, SMILES CC(=O)C(=O)[O-]
- D-mannitol 1-phosphate (MNXM90126; chebi:61381), C6H13O9P, charge -2, SMILES O=P([O-])([O-])OC[C@@H](O)[C@@H](O)[C@H](O)[C@H](O)CO

The same reaction in each source database:
- BiGG MNLpts (Mannitol transport via PEP:Pyr PTS): D-Mannitol 1-phosphate [cytosol] + Pyruvate [cytosol] = Phosphoenolpyruvate [cytosol] + D-Mannitol [extracellular]
- BiGG MNLptspp (Mannitol transport via PEP:Pyr PTS (periplasm)): D-Mannitol 1-phosphate [cytosol] + Pyruvate [cytosol] = Phosphoenolpyruvate [cytosol] + D-Mannitol [periplasm]
- ModelSEED rxn05617 (mannitol transport via PEP:Pyr PTS; MNLpts; TRANS-RXN-156.cp; mannitol-specific PTS system IIA component; mannitol-specific PTS system IIBC component): Phosphoenolpyruvate [inside] + D-Mannitol [outside] = Pyruvate [inside] + D-mannitol, 1-(dihydrogenphosphate) [inside]
- ModelSEED rxn08949 (mannitol transport via PEP:Pyr PTS (periplasm); MNLptspp; TRANS-RXN-156.cp; mannitol transport via PEP:Pyr PTS; mannitol-specific PTS system IIA component; mannitol-specific PTS system IIBC component): Phosphoenolpyruvate [inside] + D-Mannitol [outside] = Pyruvate [inside] + D-mannitol, 1-(dihydrogenphosphate) [inside]
- ModelSEED rxn13934 (mannitol transport via PEP:Pyr PTS; MNLptspp; TRANS-RXN-156.cp; mannitol-specific PTS system IIA component; mannitol-specific PTS system IIBC component): Phosphoenolpyruvate [inside] + D-Mannitol [outside] = Pyruvate [inside] + D-mannitol, 1-(dihydrogenphosphate) [inside]
- ModelSEED rxn13944 (mannitol transport via PEP:Pyr PTS; TRANS-RXN-156.cp; mannitol-specific PTS system IIA component; mannitol-specific PTS system IIBC component): Phosphoenolpyruvate [inside] + D-Mannitol [outside] = Pyruvate [inside] + D-mannitol, 1-(dihydrogenphosphate) [inside]
- ModelSEED rxn27343 (TRANS-RXN-156.cp; mannitol transport via PEP:Pyr PTS; mannitol-specific PTS system IIA component; mannitol-specific PTS system IIBC component): Phosphoenolpyruvate [inside] + D-Mannitol [outside] = Pyruvate [inside] + D-mannitol, 1-(dihydrogenphosphate) [inside]
- VMH MNLpts: Phosphoenolpyruvate [cytosol] + D-Mannitol [extracellular] => Pyruvate [cytosol] + D-Mannitol 1-phosphate [cytosol]
- VMH MNLptspp: Phosphoenolpyruvate [cytosol] + D-Mannitol [periplasm] => Pyruvate [cytosol] + D-Mannitol 1-phosphate [cytosol]
